Relations between molecules in a Homo sapiens pathway from PathBank.
These relations were computed from reaction records, so a cited paper may support only one of the underlying steps.

CDO1 catalyses a step that precedes the step catalysed by GOT1 [PMID 3346220, 14514920, 17135237].
CTH catalyses a step that precedes the step catalysed by CARS1 [PMID 10212249, 11347887, 19261609]; CDO1 [PMID 10212249, 10727430, 14514920, 15189131, 17135237, 19261609]; GCLC, GCLM [PMID 7826375, 9675072, 10212249, 10515893, 10727430, 10733484 and 3 more]; GOT1 [PMID 7113743, 10212249, 10727430, 15189131, 19261609, 23600844 and 1 more]; LDHA [PMID 10108, 21765, 6461656, 10727430, 11276087, 15189131 and 2 more].
CTNS catalyses a step that precedes the step catalysed by GCLC, GCLM.
GOT1 catalyses a step that precedes the step catalysed by CARS1, CTH; CDO1 [PMID 7113743, 14514920, 15189131]; GCLC, GCLM [PMID 2225456, 2241899, 3346220, 6930651, 7113743, 7460273 and 10 more]; MPST [PMID 4828222, 7113743, 15189131, 16107337].
LDHA catalyses a step that precedes the step catalysed by GOT1 [PMID 7054184, 7113743, 15189131]; MPST [PMID 4828222, 7054184].
MPST catalyses a step that precedes the step catalysed by LDHA [PMID 2440048, 4828222, 11276087, 11377399, 15240094, 16107337].
3-Mercaptolactic acid is consumed under control of LDHA.
3-Mercapto-lactic acid is consumed under control of LDHA [PMID 7054184].
ATP is consumed under control of GCLC, GCLM.
L-glutamic acid is consumed under control of GCLC, GCLM, GOT1.
3-mercaptopyruvic acid is consumed under control of GOT1; MPST [PMID 3526995, 10506943, 18855522, 18872649, 19605461, 19625201 and 9 more].
cyanide is consumed under control of MPST.
L-cysteine is consumed under control of CARS1, CTH, GCLC, GCLM; CDO1 [PMID 14514920]; GOT1 [PMID 7113743, 15189131].
Each of 2-oxoglutaric acid, L-cysteine-S-dioxide is consumed under control of GOT1.
Each of 3-Mercaptolactic acid, 3-Mercapto-lactic acid is used to produce 3-mercaptopyruvic acid.
ATP is used to produce ADP, L-gamma-glutamyl-L-cysteine, phosphoric acid.
L-glutamic acid is used to produce 2-oxoglutaric acid, ADP, L-cysteine, L-gamma-glutamyl-L-cysteine, phosphoric acid.
3-mercaptopyruvic acid is used to produce 2-oxoglutaric acid, L-cysteine, pyruvic acid; thiocyanate [PMID 3526995, 10506943, 18872649, 19625201, 20705081, 21285466 and 3 more].
3-sulfinylpyruvic acid is used to produce pyruvic acid, sulfite.
cyanide is used to produce pyruvic acid, thiocyanate.
L-cysteine is used to produce 3-mercaptopyruvic acid, ADP, L-cysteine-S-dioxide, L-gamma-glutamyl-L-cysteine, L-glutamic acid, ammonia, hydrogen sulfide, phosphoric acid, pyruvic acid; adenosine 5'-monophosphate [PMID 911815, 1874447, 1998498, 2176490, 2785919, 3170595 and 23 more].
2-oxoglutaric acid is used to produce 3-mercaptopyruvic acid, 3-sulfinylpyruvic acid, L-glutamic acid.
L-cysteine-S-dioxide is used to produce 3-sulfinylpyruvic acid, L-glutamic acid.
CARS1 controls production of adenosine 5'-monophosphate.
CDO1 controls production of L-cysteine-S-dioxide.
CTH controls production of ammonia [PMID 6456763, 10212249, 11578145, 16037612, 16444005, 17451884 and 2 more]; hydrogen sulfide [PMID 18029544, 19261609, 23600844]; pyruvic acid.
Each of GCLC, GCLM controls production of ADP, L-gamma-glutamyl-L-cysteine, phosphoric acid.
GOT1 controls production of 2-oxoglutaric acid, 3-mercaptopyruvic acid, L-glutamic acid; 3-sulfinylpyruvic acid [PMID 3346220]; L-cysteine [PMID 7113743, 15189131].
LDHA controls production of 3-mercaptopyruvic acid.
MPST controls production of thiocyanate [PMID 3526995, 4828222, 10506943, 12871026, 18872649, 19625201 and 6 more]; pyruvic acid.
ATP reacts with L-cysteine, L-glutamic acid.
L-glutamic acid reacts with 3-mercaptopyruvic acid, L-cysteine.
3-mercaptopyruvic acid reacts with cyanide.
L-cysteine reacts with 2-oxoglutaric acid.
2-oxoglutaric acid reacts with L-cysteine-S-dioxide.
CTNS controls transport of the chemical L-cysteine.
Found in complexes with one another: GCLC, GCLM [PMID 9675072, 9841880, 14681455, 21657237].

Genes (9): CARS1, CDO1, CTH, CTNS, GCLC, GCLM, GOT1, LDHA, MPST
Small molecules (19): 2-oxoglutaric acid; 3-Mercapto-lactic acid; 3-Mercaptolactic acid; 3-mercaptopyruvic acid; 3-sulfinylpyruvic acid; ADP; ATP; L-cysteine; L-cysteine-S-dioxide; L-gamma-glutamyl-L-cysteine; L-glutamic acid; adenosine 5'-monophosphate; ammonia; cyanide; hydrogen sulfide; phosphoric acid; pyruvic acid; sulfite; thiocyanate

Pathway: Cystinosis, Ocular Nonnephropathic